Organism: Homo sapiens
Source: miRTarBase
Content: experimentally tested microRNA to target interactions; genes are those of the organism named

Weak evidence from HITS-CLIP, PMID 19536157 (2):
- COQ10B (coenzyme Q10B)
- CBLL1 (Cbl proto-oncogene like 1)

Weak evidence from HITS-CLIP, PMID 23313552 (8):
RNF38, PARD3, SERPINH1, ETV3, WARS1, TES, TMEM70, SLC30A5

Weak evidence from HITS-CLIP, PMID 23824327 (14):
ZZZ3, RACGAP1, UBXN2A, ARL17B, DNPEP, ESF1, EIF2AK2, HACD4, CASTOR2, NFE2L1, SMTNL2, PPP1R1C, MMP16, DEPP1

Weak evidence from HITS-CLIP, PMID 27418678 (1):
- ADAMTS18 (ADAM metallopeptidase with thrombospondin type 1 motif 18)

Weak evidence from PAR-CLIP, PMID 20371350 (3):
CSDE1, GRPEL2, HAUS8

Weak evidence from PAR-CLIP, PMID 21572407 (2):
- RHOQ (ras homolog family member Q)
- TRIAP1 (TP53 regulated inhibitor of apoptosis 1)

Weak evidence from PAR-CLIP, PMID 22012620 (2):
FSIP2, LRP6

Weak evidence from PAR-CLIP, PMID 22100165 (1):
TMEM185B

Weak evidence from PAR-CLIP, PMID 22291592 (2):
- DEFB107A (defensin beta 107A)
- DEFB107B (defensin beta 107B)

Weak evidence from PAR-CLIP, PMID 23446348 (3):
- PPP6C (protein phosphatase 6 catalytic subunit)
- SRPK1 (SRSF protein kinase 1)
- UBE2D1 (ubiquitin conjugating enzyme E2 D1)

Weak evidence from PAR-CLIP, PMID 23592263 (3):
- CFL2 (cofilin 2)
- SGPL1 (sphingosine-1-phosphate lyase 1)
- STAT3 (signal transducer and activator of transcription 3)

Weak evidence from PAR-CLIP, PMID 24398324 (2):
- SUCO (SUN domain containing ossification factor)
- ZMAT3 (zinc finger matrin-type 3)

Weak evidence from PAR-CLIP, PMID 26701625 (3):
GPRC5A TTL HDGF

Weak evidence from PAR-CLIP, PMID 27292025 (1):
ATL2

microRNA: hsa-miR-7158-5p
